MTOR (Homo sapiens): relations recorded in NCI Pathway Interaction Database
The pairs below are inferred automatically from reactions and complexes. Any citations are for those, not for the pair itself.

MTOR controls phosphorylation of STAT3 [PMID 8782827, 9153303, 10201984, 12023369, 14657353, 15522880 and 1 more].
MTOR has its state changed by PLPP1 [PMID 10843732, 14653992, 19097998, 19474313].